Quinacrine
organism not stated, Comparative Toxicogenomics Database, MeSH D011796

Effects on cell and tissue processes:
- Quinacrine results in decreased phospholipase A2 activity (PMID 18381687)
